# hsa-miR-1295b-5p

Organism: Homo sapiens
Source: miRTarBase
Content: experimentally tested microRNA to target interactions; genes are those of the organism named

Weak evidence from HITS-CLIP, PMID 19536157 (3):
- ADAMTS17 (ADAM metallopeptidase with thrombospondin type 1 motif 17)
- FGF1 (fibroblast growth factor 1)
- SARM1 (sterile alpha and TIR motif containing 1)

Weak evidence from HITS-CLIP, PMID 23313552 (5):
- ITGA5 (integrin subunit alpha 5)
- SLC35E1 (solute carrier family 35 member E1)
- TRIM58 (tripartite motif containing 58)
- ZNF785 (zinc finger protein 785)
- ZYG11A (zyg-11 family member A, cell cycle regulator)

Weak evidence from HITS-CLIP, PMID 23706177 (1):
STAT2

Weak evidence from HITS-CLIP, PMID 23824327 (10):
- HIF1AN (hypoxia inducible factor 1 subunit alpha inhibitor)
- PNRC1 (proline rich nuclear receptor coactivator 1)
- FHL2 (four and a half LIM domains 2)
- USF2 (upstream transcription factor 2, c-fos interacting)
- ABCA12 (ATP binding cassette subfamily A member 12)
- NUDT3 (nudix hydrolase 3)
- KCTD7 (potassium channel tetramerization domain containing 7)
- GATA6 (GATA binding protein 6)
- XKR4 (XK related 4)
- PIP4P2 (phosphatidylinositol-4,5-bisphosphate 4-phosphatase 2)

Weak evidence from HITS-CLIP, PMID 27418678 (1):
YIPF4

Weak evidence from PAR-CLIP, PMID 20371350 (7):
- ZDHHC18 (zDHHC palmitoyltransferase 18)
- OPRD1 (opioid receptor delta 1)
- PCSK9 (proprotein convertase subtilisin/kexin type 9)
- GDNF (glial cell derived neurotrophic factor)
- ZRANB1 (zinc finger RANBP2-type containing 1)
- L2HGDH (L-2-hydroxyglutarate dehydrogenase)
- TPM3 (tropomyosin 3)

Weak evidence from PAR-CLIP, PMID 21572407 (7):
MRI1, PLEKHA3, SAMD8, VGLL2, ZC3H12C, ZNF460, ZNF490

Weak evidence from PAR-CLIP, PMID 22012620 (7):
- PDCL (phosducin like)
- GARIN1A (golgi associated RAB2 interactor 1A)
- SETD7 (SET domain containing 7, histone lysine methyltransferase)
- KCNJ12 (potassium inwardly rectifying channel subfamily J member 12)
- TNFRSF13C (TNF receptor superfamily member 13C)
- SELENOS (selenoprotein S)
- ACTN4 (actinin alpha 4)

Weak evidence from PAR-CLIP, PMID 22291592 (3):
CLMN, GRIN2A, PRMT3

Weak evidence from PAR-CLIP, PMID 23446348 (3):
CSDC2 CXorf38 DDX6

Weak evidence from PAR-CLIP, PMID 23592263 (16):
AP1S3, ARHGAP1, ARL8A, EFTUD2, HDGF, KLHL15, LLGL2, MTMR4, PLLP, POLQ, PTGES3L, REL, SF3B3, XRCC3, ZC3H6, ZNF101

Weak evidence from PAR-CLIP, PMID 23708386 (1):
RHEBL1

Weak evidence from PAR-CLIP, PMID 24398324 (2):
- ORC4 (origin recognition complex subunit 4)
- ODF2L (outer dense fiber of sperm tails 2 like)

Weak evidence from PAR-CLIP, PMID 26701625 (4):
CDR2L, RGP1, RRAS, SON

Weak evidence from PAR-CLIP, PMID 27292025 (12):
AGAP9, TBC1D15, ZSCAN29, RLIM, ORAI2, POGK, CFL2, PIK3R2, MXRA8, KRTAP9-6, NNT, GTF3C6
